Target: TP53I3
Organism: Homo sapiens
Identifier: Q53FA7
Protein name: Quinone oxidoreductase PIG3

Regulation collected from pathway and interaction resources:
TP53 (Cellular tumor antigen p53) activates TP53I3 [SPIKE, Wang; PMID 15067011]
Signalling regulators without a cited paper, each activates TP53I3: CSE1L, PPP1R13B, TP53BP2, TP63, TP73 [Wang]
TP53 (Cellular tumor antigen p53) induces transcription of TP53I3 [DoRothEA-reviews, IntAct, KEGG, NTNU.Curated, RegNetwork, TFactS, TRED, TRRUST, DoRothEA confidence A; PMID 10101800, 10321740, 12851404, 14695213, 15192123]
AR (Androgen receptor) regulates transcription of TP53I3 [HTRIdb; PMID 20610535]
GATA2 (Endothelial transcription factor GATA-2) induces transcription of TP53I3 [ORegAnno, DoRothEA confidence D; PMID 22951020]
Binding partners, no direction known: EEF1G [HPRD, SPIKE; PMID 16169070]; FUNDC2 [HPRD, SPIKE; PMID 16169070]; UBR1 [HPRD, SPIKE; PMID 16169070]; UNC119 [HPRD, SPIKE; PMID 16169070]

Intercellular roles and location: intracellular